MAPK1IP1L (mitogen-activated protein kinase 1 interacting protein 1-like)
Signalling relations curated in SPIKE. Organism: Homo sapiens.

Interacts with: UBE2I (IP) [PMID 16189514, 16713569]; PDCD6 (IP) [PMID 16189514]; ALG2 (Y2H) [PMID 16189514]; LENG8 (Y2H) [PMID 19060904]; EWSR1 (IP) [PMID 16189514, 16713569]; MAPK1IP1L (Y2H) [PMID 16189514]; MAPK1IP1L (Y2H) [PMID 16189514]